EC 2.3.1.51: 1-acylglycerol-3-phosphate O-acyltransferase (BRENDA) (part 5 of 6)

Ogawa, T.; Tanaka, A.; Kawamoto, J.; Kurihara, T. Purification and characterization of 1-acyl-sn-glycerol-3-phosphate acyltransferase with a substrate preference for polyunsaturated fatty acyl donors from the eicosapentaenoic acid-producing bacterium Shewanella livingstonensis Ac10 (2018), J. Biochem., 164, 33-39 .
Organisms: Shewanella livingstonensis, Shewanella livingstonensis Ac10
Substrates and products: linoleoyl-CoA + 1-acyl-lysophosphatidic acid -> CoA + 1-acyl-2-linoleoyl-lysophosphatidic acid [Shewanella livingstonensis]; linoleoyl-CoA + oleoyl-lysophosphatidic acid -> CoA + 2-linoleoyl-1-oleoyl-sn-glycerol 3-phosphate (the enzyme shows high specificity towards the unsaturated fatty acyl-CoAs, among which those having multiple cis-double bonds (linoleoyl-, arachidonoyl-, and eicosapentaenoyl-CoAs) are more preferred substrates. Saturated fatty acyl-CoAs, especially those with a carbon chain length of 14 or longer, serve as poor fatty acyl donors. The enzyme accepts lysophosphatidic acid having either unsaturated or saturated acyl chains. It shows little activity towards sn-glycerol 3-phosphate and lysophospholipids with head groups) [Shewanella livingstonensis]; the enzyme has a substrate preference for the acyl donors with a polyunsaturated fatty acyl group, such as eicosapentaenoyl group. It shows almost no activity towards palmitoyl-CoA [Shewanella livingstonensis, Shewanella livingstonensis Ac10]; substrate specificity of isozyme SlPlsC1 towards fatty acyl-CoAs and lysophospholipids, overview. SlPlsC1 shows high specificity towards the unsaturated fatty acyl-CoAs, among which those having multiple cis-double bonds (linoleoyl-, arachidonoyl-, and eicosapentaenoyl-CoAs) are more preferred substrates. The saturated acyl-CoAs, especially those with a carbon chain length of 14 or longer, served as poor fatty acyl donors. SlPlsC1 shows almost no activity towards palmitoyl-CoA. SlPlsC1 accepts lysophosphatidic acids (LPA) having either unsaturated or saturated acyl chains. It shows little activity towards glycerol 3-phosphate and lysophospholipids with head groups, thereby suggesting that SlPlsC1 is dedicated to the production of phosphatidic acid and is not involved in the acyl chain remodeling of phospholipids with a head group [Shewanella livingstonensis, Shewanella livingstonensis Ac10]; myristoyl-CoA + 1-acyl-lysophosphatidic acid -> CoA + 1-acyl-2-myristoyl-lysophosphatidic acid (low activity) [Shewanella livingstonensis]; myristoyl-CoA + 1-oleoyl-2-lysophosphatidic acid -> CoA + 1-oleoyl-2-stearoyl-sn-glycerol 3-phosphate (the enzyme shows high specificity towards the unsaturated fatty acyl-CoAs, among which those having multiple cis-double bonds (linoleoyl-, arachidonoyl-, and eicosapentaenoyl-CoAs) are more preferred substrates. The enzyme accepts lysophosphatidic acid having either unsaturated or saturated acyl chains. It shows little activity towards sn-glycerol 3-phosphate and lysophospholipids with head groups) [Shewanella livingstonensis]; oleoyl-CoA + 1-acyl-lysophosphatidic acid -> CoA + 1-acyl-2-oleoyl-lysophosphatidic acid [Shewanella livingstonensis]; oleoyl-CoA + oleoyl-lysophosphatidic acid -> CoA + 1,2-dioleoyl-sn-glycerol 3-phosphate (the enzyme shows high specificity towards the unsaturated fatty acyl-CoAs, among which those having multiple cis-double bonds (linoleoyl-, arachidonoyl-, and eicosapentaenoyl-CoAs) are more preferred substrates. Saturated fatty acyl-CoAs, especially those with a carbon chain length of 14 or longer, serve as poor fatty acyl donors. The enzyme accepts lysophosphatidic acid having either unsaturated or saturated acyl chains. It shows little activity towards sn-glycerol 3-phosphate and lysophospholipids with head groups) [Shewanella livingstonensis]; palmitoleoyl-CoA + 1-oleoyl-2-lysophosphatidic acid -> CoA + 1-oleoyl-2-palmitoleoyl-sn-glycerol 3-phosphate (the enzyme shows high specificity towards the unsaturated fatty acyl-CoAs, among which those having multiple cis-double bonds (linoleoyl-, arachidonoyl-, and eicosapentaenoyl-CoAs) are more preferred substrates. Saturated fatty acyl-CoAs, especially those with a carbon chain length of 14 or longer, serve as poor fatty acyl donors. The enzyme accepts lysophosphatidic acid having either unsaturated or saturated acyl chains. It shows little activity towards sn-glycerol 3-phosphate and lysophospholipids with head groups) [Shewanella livingstonensis]
Substrates and products: palmitoleoyl-CoA + 1-oleoyl-lysophosphatidic acid -> CoA + 1-oleoyl-2-palmitoleoyl-lysophosphatidic acid [Shewanella livingstonensis]; stearoyl-CoA + 1-acyl-lysophosphatidic acid -> CoA + 1-acyl-2-stearoyl-lysophosphatidic acid (very low activity) [Shewanella livingstonensis]; stearoyl-CoA + 1-oleoyl-2-lysophosphatidic acid -> CoA + 1-oleoyl-2-stearoyl-sn-glycerol 3-phosphate (the enzyme shows high specificity towards the unsaturated fatty acyl-CoAs, among which those having multiple cis-double bonds (linoleoyl-, arachidonoyl-, and eicosapentaenoyl-CoAs) are more preferred substrates. Saturated fatty acyl-CoAs, especially those with a carbon chain length of 14 or longer, serve as poor fatty acyl donors. The enzyme accepts lysophosphatidic acid having either unsaturated or saturated acyl chains. It shows little activity towards sn-glycerol 3-phosphate and lysophospholipids with head groups) [Shewanella livingstonensis]
Metals and ions: Ca2+ (activity increases upon the addition of Mg2+, Ca2+ or Mn2+) [Shewanella livingstonensis]; Ca2+ (activates, best divalent cation tested) [Shewanella livingstonensis]; Mg2+ (activity increases upon the addition of Mg2+, Ca2+ or Mn2+) [Shewanella livingstonensis]; Mg2+ (required, but does not activate) [Shewanella livingstonensis]; Mn2+ (activates) [Shewanella livingstonensis]; Mn2+ (activity increases upon the addition of Mg2+, Ca2+ or Mn2+) [Shewanella livingstonensis]
Inhibitors (-): EDTA [Shewanella livingstonensis]; Ni2+ [Shewanella livingstonensis]
Specific activity: 5 µmol/min/mg (purified recombinant enzyme, with palmitoleoyl-CoA and 1-oleoyl-sn-glycerol 3-phosphate as substrates, pH 9.0, 20°C) [Shewanella livingstonensis]
Function: malfunction (deletion of the SlPlsC1 gene causes a marked decrease in the amounts of eicosapentaenoic acid (EPA)-containing phospholipids, without significantly altering the composition of other phospholipids. The EPA-containing phospholipids play an important role in survival of the bacterium in a cold environment) [Shewanella livingstonensis]; physiological function (the bacterium produces glycerophospholipids that are esterified at the sn-2 position with a polyunsaturated fatty acid, namely eicosapentaenoic acid (EPA), via 1-acyl-sn-glycerol-3-phosphate acyltransferase PlsC. Isozyme SlPlsC1, one of five, appears to be dedicated for the in vivo acylation of lysophosphatidic acid (LPA) with EPA. SlPlsC1 is dedicated to the production of phosphatidic acid and is not involved in the acyl chain remodeling of phospholipids with a head group. SlPlsC1 can utilize a broad range of unsaturated fatty acyl-CoAs in vitro. A possible explanation for this seeming discrepancy may be that four other PlsC homologs (SlPlsC2, SlPlsC3, SlPlsC4 and SlPlsC5) present in Shewanella livingstonensis strain Ac10 can compensate for the lack of SlPlsC1 except for the acylation) [Shewanella livingstonensis]
Localisation: membrane (integral membrane protein) [Shewanella livingstonensis]
Source tissue: the cells grow in the temperature range of 4-25°C, optimally at 18°C [Shewanella livingstonensis]
Molecular weight: 31000 Da (SDS-PAGE) [Shewanella livingstonensis]
pH optimum: 8-9 [Shewanella livingstonensis]; 8-9 (broad optimum) [Shewanella livingstonensis]
pH range: 7.5-11 (over 50% of maximal activity within this range, profile overview) [Shewanella livingstonensis]; 7.5-11 (pH 7.5: about 70% of maximal activity, pH 11.0: about 50% of maximal activity) [Shewanella livingstonensis]
Temperature optimum: 20-25 °C [Shewanella livingstonensis]; 25 °C (recombinant enzyme) [Shewanella livingstonensis]
Temperature range: 4-40 °C (activity range, temperature profile, overview) [Shewanella livingstonensis]; 10-30 °C (10°C: about 50% of maximal activity, 30°C: about 75% of maximal activity) [Shewanella livingstonensis]
Thermal stability: 20 °C (30 min, 20% loss of activity) [Shewanella livingstonensis]; 30 °C (30 min, 50% loss of activity) [Shewanella livingstonensis]; 40 °C (30 min, 87% loss of activity) [Shewanella livingstonensis]
Cloning: Escherichia coli C43(DE3) is transformed with a pET21a-derived expression vector (pET21a-SlPlsC1) that encoded SlPlsC1 fused with a C-terminal hexahistidine-tag [Shewanella livingstonensis]; gene plsC1, functional recombinant expression of C-terminally His6-tagged enzyme in Escherichia coli strain C43(DE3), growth of recombinant cells at 18°C [Shewanella livingstonensis]
Purification: recombinant active His6-tagged enzyme from Escherichia coli strain C43(DE3) membrane micells by ultracentrifugation, detergent (CYMAL-6) solubilization, nickel affinity chromatography, and ultrafiltration, to homogeneity. The CYMAL-6-solubilized enzyme is active, while a DDM-solubilized enzyme is inactive after purification [Shewanella livingstonensis]
Names used: 1-acyl-sn-glycerol-3-phosphate acyltransferase [Shewanella livingstonensis]; AGPAT [Shewanella livingstonensis]; AGPAT/PlsC [Shewanella livingstonensis]; PlsC [Shewanella livingstonensis]; SlPlsC1 [Shewanella livingstonensis]

Hares, W.; Frentzen, M. Properties of the microsomal acyl-CoA sn-1-acyl-glycerol-3-phosphate acyltransferase from spinach (Spinacia oleracea L.) leaves (1987), J. Plant Physiol., 131, 49-59 .
Organisms: Spinacia oleracea
Protein: A0A0K9RBY9
Substrates and products: oleoyl-CoA + 1-oleoyl-sn-glycerol 3-phosphate -> CoA + 1,2-dioleoyl-sn-glycerol 3-phosphate (oleoyl-CoA is used at higher rates than palmitoyl-CoA. 1-oleoyl-sn-glycerol 3-phosphate is a more efficient substrate than 1-palmitoyl-sn-glycerol 3-phosphate. From mixtures of oleoyl- and palmitoyl-CoA, the enzyme selectively transfers oleic acid to the C2 position of 1-palmitoyl- and 1-oleoyl-sn-glycerol 3-phosphate); oleoyl-CoA + 1-palmitoyl-sn-glycerol 3-phosphate -> CoA + 1-palmitoyl-2-oleoyl-sn-glycerol 3-phosphate (oleoyl-CoA is used at higher rates than palmitoyl-CoA. 1-oleoyl-sn-glycerol 3-phosphate is a more efficient substrate than 1-palmitoyl-sn-glycerol 3-phosphate. From mixtures of oleoyl- and palmitoyl-CoA, the enzyme selectively transfers oleic acid to the C2 position of 1-palmitoyl- and 1-oleoyl-sn-glycerol 3-phosphate)
Inhibitors (-): 2-[3,5-di-(t-butyl-4-hydroxyphenyl)thio]hexanate (0.4 mM, 10% inhibition)
Localisation: endoplasmic reticulum; microsome
Source tissue: leaf
Names used: acyl-CoA: sn-1-acyl-glycerol-3-phosphate acyltransferase

Brown, A.P.; Brough, C.L.; Kroon, J.T.; Slabas, A.R. Identification of a cDNA that encodes a 1-acyl-sn-glycerol-3-phosphate acyltransferase from Limnanthes douglasii (1995), Plant Mol. Biol., 29, 267-278 .
Organisms: Limnanthes douglasii
Protein: PLSC (Q42870)
Substrates and products: oleoyl-CoA + 1-erucoyl-sn-glycerol 3-phosphate -> CoA + 1-erucoyl-2-oleoyl-sn-glycerol 3-phosphate
Names used: 1-acyl-sn-glycerol-3-phosphate acyltransferase; PlsC

Huang, L.; Yu, L.; Li, Z.; Li, Y.; Yoon, K.; Hu, Q.; Yuan, L.; Han, D. Microalgal plastidial lysophosphatidic acid acyltransferase interacts with upstream glycerol-3-phosphate acyltransferase and defines its substrate selectivity via the two transmembrane domains (2020), Algal Res., 45, 101758-101768 .
Organisms: Chlamydomonas reinhardtii
Protein: CHLREDRAFT_174358 (A8J0J0) (i.e. Chlamydomonas smithii)
Natural substrates and products: palmitoyl-CoA + 1-acyl-sn-glycerol 3-phosphate -> CoA + 1-acyl-2-palmitoyl-sn-glycerol 3-phosphate
Substrates and products: the purified soluble recombinant CrLPAAT1 prefers C16:0-CoA over other acyl donors, whereas it shows broader substrate selectivity than the membrane-bound enzyme. Comparison of the wild-type CrLPAAT1 and the transmembrane domain-truncated enzyme revelas that the two transmembrane domains of CrLPAAT1 are involved in shaping its substrate preference for C16:0-CoA. The wild-type CrLPAAT1 can utilize C18:1 (n9)-LPA and C16:0- CoA to produce phosphatidic acid in a dosage-dependent manner. The transmembrane domains affect substrate selectivity, mechanism, detailed overview. The effect of two transmembrane domains of CrLPAAT1 is more dramatic on the selectivity on C16:0 than that on the other acyl-CoA substrates; palmitoyl-CoA + 1-(9Z)-octa-9-decenyl-lysophosphatidic acid -> CoA + 1-(9Z)-octa-9-decenyl-2-palmitoyl-lysophosphatidic acid; palmitoyl-CoA + 1-acyl-sn-glycerol 3-phosphate -> CoA + 1-acyl-2-palmitoyl-sn-glycerol 3-phosphate (preferred acyl donor substrate)
Metals and ions: Mg2+ (required, activates best at 5 mM)
Function: metabolism (the plastidial lysophosphatidic acid acyltransferase of the unicellular green alga Chlamydomonas reinhardtii (CrLPAAT1) is a key enzyme in triacylglycerol biosynthesis. In microalgae, de novo biosynthesis of triacylglycerol (TAG) via the Kennedy pathway involves successive acylation of glycerol-3-phosphate (G-3-P) by glycerol-3-phosphate acyltransferase (GPAT, EC 2.3.1.15), lysophosphatidic acid acyltransferase (LPAAT, EC 2.3.1.51), and diacylglycerol acyltransferase (DGAT, EC 2.3.1.20). Analysis of the affinity between CrLPAAT1 and CrGPATcl, binding kinetics. The strength of CrLPAAT1-CrGPATcl interaction varied with the pH values, which peaks in the neutral environment and is gradually diminished in both acidic and alkaline buffers. CrLPAAT1-CrGPATcl tend to be dissociated with the increased concentration of C18:1(n9)-LPA, whereas G-3-P has no effect on the interaction between these two proteins. Besides, the stability of CrLPAAT1-CrGPATcl complex is inversely proportional to the concentrations of acyl donors used in the assays, and it is found to be the most sensitive to the high-concentration of C18:1(n9)-CoA among various acyl donors); physiological function (the plastidial lysophosphatidic acid acyltransferase of the unicellular green alga Chlamydomonas reinhardtii (CrLPAAT1) is a key enzyme involved in triacylglycerol biosynthesis)
Localisation: chloroplast; membrane (CrLPAAT1 is an integral membrane protein with two potential transmembrane domains (TM), namely TM1 (residues 94-116) and TM2 (residues 188-205), along with a chloroplast transit peptide (cTP) of 46 amino acid residues at the N-terminus. The segment between cTP and TM1 is enriched with serine (Ser) and proline (Pro) residues, the Ser/Pro-rich domain together with a transmembrane alpha-helix might be a sorting/insertion signal for the post-import sorting pathway); putative topology models of CrLPAAT1, overview; plastid
Subunits: x * 36200, about, sequence calculation
pH optimum: 6.5-7.5 (recombinant enzyme, broad optimum)
pH range: 6.5-9 (recombinant enzyme, over 90% of maximal activity at pH 6.5-7.5, 50% at pH 8.0, below 10% at pH 9.0)
Temperature optimum: 30 °C (recombinant enzyme)
Temperature range: 20-40 °C (over 50% of maximal activity within this range, profilw overview)
Cloning: gene CHLREDRAFT_174358, DNA and amino acid sequence determination and analysis, recombinant expression of His-tagged enzyme in Escherichia coli strain BL21(DE3)
Purification: recombinant His-tagged enzyme from Escherichia coli strain BL21(DE3) by nickel affinity chromatography and ultrafiltration
Names used: CHLREDRAFT_174358; CrLPAAT1; LPAAT; lysophosphatidic acid acyltransferase; plastidial LPAAT; plastidial lysophosphatidic acid acyltransferase

Zhang, Q.Y.; Niu, L.X.; Yu, R.; Zhang, X.X.; Bai, Z.Z.; Duan, K.; Gao, Q.H.; Zhang, Y.L. Cloning, characterization, and expression analysis of a gene encoding a putative lysophosphatidic acid acyltransferase from seeds of Paeonia rockii (2017), Appl. Biochem. Biotechnol., 182, 721-741 .
Organisms: Paeonia rockii
Natural substrates and products: acyl-CoA + 1-acyl-sn-glycerol 3-phosphate -> CoA + 1,2-diacyl-sn-glycerol 3-phosphate (enzyme LPAAT catalyzes lysophosphatidic acid to yield phosphatidic acid by acylation of the sn-2 position of glycerol 3-phosphate. LPAAT is able to discriminate acyl groups with different chain lengths and possesses a selectivity and specificity for unsaturated C18 acyl groups in traditional oil seed crops)
Substrates and products: acyl-CoA + 1-acyl-sn-glycerol 3-phosphate -> CoA + 1,2-diacyl-sn-glycerol 3-phosphate
Function: evolution (PrLPAAT1 may be a member of AGPAT family, and may have acyltransferase activity, comparisons of sequences, genetic structures, and conserved structure motifs, overview. Phylogenetic analysis); metabolism (through the conventional Kennedy pathway in the endoplasmic reticulum, triacylglycerol (TAG) is synthesized de novo in three acylation reactions at the sn-1-, sn-2-, and sn-3-positions of the glycerol-3-phosphate backbone with acyl chains from acyl-CoAs, and these three reactions respectively are catalyzed by glycerol-3-phosphate acyltransferase (GPAT, EC 2.3.1.15), LPAAT, and diacylglycerol acyltransferase (DGAT, EC 2.3.1.20)); PrLPAAT1 structure prediction and modelling, overview; physiological function (PrLPAAT1 is an important component in the fatty acid accumulation process, especially during the early stages of seed development. LPAAT is able to discriminate acyl groups with different chain lengths and possesses a selectivity and specificity for unsaturated C18 acyl groups in traditional oil seed crops)
Localisation: subcelluar localization study in transgenic Nicotiana tabacum leaves; plasma membrane (the enzyme contains two transmembrane domains)
Source tissue: flower; PrLPAAT1 is ubiquitously expressed in diverse tissues, the expression is higher in the flower and developing seed, isozyme expression profile and fatty acid contents in different organs as well as in seeds at different developmental stages, overview; seed (analysis of enzyme expression during seed development, overview. PrLPAAT1 expression has a biphasic pattern. PrLPAAT1 exhibits relatively high transcript abundance during S1-S6 and drops thereafter (S6-S9). The expression of the PrLPAAT1 gene is increased at S1-S6, which coincides with the highest rate of fatty acid accumulation in tree peony seeds)
Variants: recombinant overexpression of gene PrLPAAT1 in Arabidopsis thaliana transgenic plant seeds increases total fatty acid (FA) content and the main fatty acid accumulation. Most of the FAs have higher levels of production in the transgenic T1 seeds compared to wild-type seeds, and the predominant FAs in the transgenic seeds are C18:1, C18:2, C18:3, C20:1, and C16:0
Subunits: x * 38800, about, sequence calculation; conserved domain analysis, and PrLPAAT1 tertiary structural modelling. The enzyme contains conserved 1-acyl-sn-glycerol-3-phosphate acyltransferase-related (PLN02901) and LPLAT_AGPAT-like (cd07989) domain
pI: 9.68 (sequence calculation)
Cloning: gene PrLPAAT1, DNA and amino acid sequence determination and analysis, domain structure, phylogenetic analysis, quantitative real-time RT-PCR enzyme expression analysis, recombinant overexpression using a seed-specific promoter in Arabidopsis thaliana plants, recombinant expression of GFP-tagged enzyme in the lower epidermis of Nicotiana tabacum leaves by Agrobacterium-mediated transformation method
Names used: acyl-CoA:1-acylglycerol-sn-3-phosphate acyltransferase; AGPAT; LPAAT; lysophosphatidic acid acyltransferase; PrLPAAT1

Toyotake, Y.; Cho, H.N.; Kawamoto, J.; Kurihara, T. A novel 1-acyl-sn-glycerol-3-phosphate O-acyltransferase homolog for the synthesis of membrane phospholipids with a branched-chain fatty acyl group in Shewanella livingstonensis Ac10 (2018), Biochem. Biophys. Res. Commun., 500, 704-709 .
Organisms: Shewanella livingstonensis, Shewanella livingstonensis Ac10
Protein: A0A3G9EMC4 [Shewanella livingstonensis, Shewanella livingstonensis Ac10]
Natural substrates and products: acyl-CoA + 1-acyl-sn-glycerol 3-phosphate -> CoA + 1,2-diacyl-sn-glycerol 3-phosphate [Shewanella livingstonensis, Shewanella livingstonensis Ac10]
Function: malfunction (in a plsC4-disrupted mutant, phospholipids (PLs) containing 13:0 found in the parental strain are almost completely absent. The loss of these PLs is suppressed by introduction of a plsC4-expression plasmid. PLs containing 15:0 are also drastically decreased by plsC4 disruption) [Shewanella livingstonensis]; physiological function (the 1-acyl-sn-glycerol-3-phosphate O-acyltransferase homologue is responsible for the synthesis of membrane phospholipids with a branched-chain fatty acyl group in Shewanella livingstonensis Ac10. 1-Acyl-sn-glycerol-3-phosphate O-acyltransferase (PlsC) plays an essential role in the formation of phosphatidic acid, a precursor of various membrane phospholipids (PLs), in bacteria by catalyzing the introduction of an acyl group into the sn-2 position of lysophosphatidic acid. Isozyme PlsC4 is a distinct type of PlsC homologue that is responsible for the synthesis of PLs containing a branched-chain fatty acyl group at the sn-2 position and plays a clearly different role from that of PlsC1 in vivo. Gas chromatography-mass spectrometry analysis of fatty acyl methyl esters derived from PLs of the PlsC4 parental strain shows that the 13:0 and 15:0 groups are an 11-methyllauroyl group and a 13-methylmyristoyl group, respectively. Phospholipase A2 treatment reveals that these fatty acyl groups are linked to the sn-2 position of PLs) [Shewanella livingstonensis]
Localisation: membrane [Shewanella livingstonensis]
Variants: generation of a plsC4-disrupted mutant, phenotype, overview [Shewanella livingstonensis]
Cloning: gene plsC4, DNA and amino acid sequence determination and analysis, recombinant LI3-regulated expression of C-terminally His6-tagged PlsC4 in Escherichia coli strain S17-1/lambdapir [Shewanella livingstonensis]
Names used: 1-acyl-sn-glycerol-3-phosphate O-acyltransferase [Shewanella livingstonensis]; PlsC [Shewanella livingstonensis]; PlsC4 [Shewanella livingstonensis]

Saito, M.; Endo, K.; Kobayashi, K.; Watanabe, M.; Ikeuchi, M.; Murakami, A.; Murata, N.; Wada, H. High myristic acid content in the cyanobacterium Cyanothece sp. PCC 8801 results from substrate specificity of lysophosphatidic acid acyltransferase (2018), Biochim. Biophys. Acta, 1863, 939-947 .
Organisms: Rippkaea orientalis
Protein: PCC8801_1274 (B7K3J7) (i.e. Cyanothece sp. PCC 8801)
Natural substrates and products: acyl-[acyl-carrier protein] + 1-acyl-sn-glycerol 3-phosphate -> acyl-carrier protein + 1,2-diacyl-sn-glycerol 3-phosphate; analysis of distribution of fatty acids at sn-positions of glycerol moiety of glycerolipids, overview
Substrates and products: acyl-[acyl-carrier protein] + 1-acyl-sn-glycerol 3-phosphate -> acyl-carrier protein + 1,2-diacyl-sn-glycerol 3-phosphate (the enzyme has a high substrate specificity toward 14:0-ACP); myristoyl-[acyl-carrier protein] + 1-acyl-sn-glycerol 3-phosphate -> acyl-carrier protein + 1-acyl-2-myristoyl-sn-glycerol 3-phosphate
Function: metabolism (the enzyme is involved in the biosynthesis of glycerolipids in Cyanothece sp. PCC 8801, overview); physiological function (the high content of 14:0 in Cyanothece sp. PCC 8801 might be a result of the high specificity of the 1-acyl-sn-glycerol-3-phosphate acyltransferase activity toward the 14:0-acyl-carrier protein. The 14:0 fatty acid is esterified primarily to the sn-2 position of the glycerol moiety of glycerolipids. This characteristic is unique because, in most of the cyanobacterial strains, the sn-2 position is esterified exclusively with C16 fatty acids, generally 16:0. The enzyme from Cyanothece sp. PCC 8801 transfers an acyl group from acyl-acyl-carrier protein (acyl-ACP) to lysophosphatidic acid (LPA) for the synthesis of phosphatidic acid (PA), a precursor of glycerolipids. Fatty acid analysis of total glycerolipids in Cyanothece sp. PCC 8801 reveals that myristic acid (14:0) and linoleic acid [18:2(9,12)] are the two major fatty acids, with minor contributions from palmitic acid (16:0), palmitoleic acid [16:1(9)], stearic acid (18:0), and oleic acid [18:1(9)], overview)
Localisation: membrane
Cloning: gene PCC8801_1274, DNA and amino acid sequence determination and analysis, recombinant expression in Synechocystis sp. strain PCC 6803 resulting in and increase of the level of 14:0 from 2% to 16% of total fatty acids and decrease of 16:0 from 56% to 43%, analysis of the lipid composition, fatty acid composition of lipid classes and positional distribution of fatty acids, overview
Names used: 1-acyl-sn-glycerol-3-phosphate acyltransferase; LPA acyltransferase; lysophosphatidic acid acyltransferase; PCC8801_1274

Lee, J.; Ridgway, N. Substrate channeling in the glycerol-3-phosphate pathway regulates the synthesis, storage and secretion of glycerolipids (2020), Biochim. Biophys. Acta, 1865, 158438-158448 .
Organisms: Homo sapiens, Mus musculus
Protein: AGPAT2 (O15120), AGPAT1 (Q99943), AGPAT4 (Q9NRZ5), AGPAT3 (Q9NRZ7), AGPAT5 (Q9NUQ2) [Homo sapiens]; Agpat1 (O35083), Agpat2 (Q8K3K7) [Mus musculus]
Natural substrates and products: acyl-CoA + 1-acyl-lysophosphatidic acid -> CoA + 1,2-diacyl-lysophosphatidic acid [Homo sapiens, Mus musculus]; isozymes AGPAT3 and AGPAT5 have weak LPAAT activity compared to isozyme AGPAT2 and utilize other lysophospholipids as substrates [Homo sapiens]
Substrates and products: (5Z,8Z,11Z,14Z)-eicosatetraenoyl-CoA + 1-acyl-lysophosphatidic acid -> CoA + 1-acyl-2-(5Z,8Z,11Z,14Z)-eicosatetraenoyl-lysophosphatidic acid [Homo sapiens]; acyl-CoA + 1-acyl-lysophosphatidic acid -> CoA + 1,2-diacyl-lysophosphatidic acid (AGPAT1 and 2 show strict acyl acceptor specificity for lysophosphatidic acid, acyl-CoA specificity, overview) [Homo sapiens]; acyl-CoA + 1-acyl-lysophosphatidic acid -> CoA + 1,2-diacyl-lysophosphatidic acid (AGPAT1 shows strict acyl acceptor specificity for lysophosphatidic acid, acyl-CoA specificity, overview) [Mus musculus]; alpha-linolenoyl-CoA + 1-acyl-lysophosphatidic acid -> CoA + 1-acyl-2-alpha-linolenoyl-lysophosphatidic acid [Homo sapiens]; linoleoyl-CoA + 1-acyl-lysophosphatidic acid -> CoA + 1-acyl-2-linoleoyl-lysophosphatidic acid [Homo sapiens]; substrate specificity, overview [Homo sapiens]; in vitro, the LPAAT activity of AGPAT1 has a broad specificity for acyl-CoAs, but also has ATP-independent acyl-CoA biosynthetic activity and CoA-dependent transacylation activity. Substrate specificity, overview [Homo sapiens, Mus musculus]; substrate specificity, overview. Besides lysophosphatidic acid, the isozyme also utilizes lyso-phosphocholine, -phosphoethanolamine and -phosphatidylserine as acyl acceptors. AGPAT3, AGPAT4, and AGPAT5 have LPAAT activity with oleoyl-CoA as the acyl donor, but also have LPLAT activity with a preference for polyunsaturated acyl-CoAs [Homo sapiens]; myristoyl-CoA + 1-acyl-lysophosphatidic acid -> CoA + 1-acyl-2-myristoyl-lysophosphatidic acid [Homo sapiens]; oleoyl-CoA + 1-acyl-lysophosphatidic acid -> CoA + 1-acyl-2-oleoyl-lysophosphatidic acid [Homo sapiens]; palmitoleoyl-CoA + 1-acyl-lysophosphatidic acid -> CoA + 1-acyl-2-palmitoleoyl-lysophosphatidic acid [Homo sapiens]; palmitoyl-CoA + 1-acyl-lysophosphatidic acid -> CoA + 1-acyl-2-palmitoyl-lysophosphatidic acid [Homo sapiens]; stearoyl-CoA + 1-acyl-lysophosphatidic acid -> CoA + 1-acyl-2-stearoyl-lysophosphatidic acid [Homo sapiens]
Function: malfunction (in cultured adipocytes, knockdown of AGPAT2 reduces TG synthesis and increased lyso-PA channeling into phospholipids) [Homo sapiens]; malfunction (in enzyme AGPAT2 defiecient mice, reduces TG synthesis and increased lyso-PA channeling into phospholipids is observed. In Agpat2-/- mouse liver, hepatic steatosis is driven by increased fatty acid synthesis and diversion of lyso-PA to TG and phospholipids by a mechanism independent of monoacylglycerol acyltransferase 1 (MGAT1) activity. The increase in phospholipid synthesis might be due to an alternate AGPAT-dependent pathway) [Mus musculus]; metabolism (the successive acylation of glycerol-3-phosphate (G3P) by glycerol-3-phosphate acyltransferases and acylglycerol-3-phosphate acyltransferases produces phosphatidic acid (PA), a precursor for CDP-diacylglycerol-dependent phospholipid synthesis. PA is further dephosphorylated by LIPINs to produce diacylglycerol (DG), a substrate for the synthesis of triglyceride (TG) by DG acyltransferases and a precursor for phospholipid synthesis via the CDP-choline and CDP-ethanolamine (Kennedy) pathways. The channeling of fatty acids into TG for storage in lipid droplets and secretion in lipoproteins or phospholipids for membrane biogenesis is dependent on isoform expression, activity and localization of G3P pathway enzymes, as well as dietary and hormonal and tissue-specific factors. Mechanisms that control partitioning of substrates into lipid products of the G3P pathway, glycerol-3-phosphate biosynthetic pathway, overview. Substrate channeling in the glycerol-3-phosphate pathway regulates the synthesis, storage and secretion of glycerolipids) [Homo sapiens, Mus musculus]; physiological function (while isozymes AGPAT1 and 2 show strict acyl acceptor specificity for lysophosphatidic acid, other isoforms utilize lyso-PC, -PE and -phosphatidylserine (PS) as acyl acceptors. Isozymes AGPAT3, AGPAT4, and AGPAT5 have LPAAT activity with oleoyl-CoA as the acyl donor, but also have LPLAT activity with a preference for polyunsaturated acyl-CoAs, suggesting a dual role in glycerolipid synthesis and remodeling) [Homo sapiens, Mus musculus]; physiological function (while isozymes AGPAT1 and 2 show strict acyl acceptor specificity for lysophosphatidic acid, other isoforms utilize lyso-PC, -PE and -phosphatidylserine (PS) as acyl acceptors. Isozymes AGPAT3, AGPAT4, and AGPAT5 have LPAAT activity with oleoyl-CoA as the acyl donor, but also have LPLAT activity with a preference for polyunsaturated acyl-CoAs, suggesting a dual role in glycerolipid synthesis and remodeling. AGPAT2 plays a critical, non-redundant role in adipogenesis related to triglyceride (TG) synthesis and/or provision of phosphatidic acid (PA) for differentiation-dependent signaling pathways) [Homo sapiens, Mus musculus]; physiological function (while isozymes AGPAT1 and 2 show strict acyl acceptor specificity for lysophosphatidic acid, other isoforms utilize lyso-PC, -PE and -phosphatidylserine (PS) as acyl acceptors. Isozymes AGPAT3, AGPAT4, and AGPAT5 have LPAAT activity with oleoyl-CoA as the acyl donor, but also have LPLAT activity with a preference for polyunsaturated acyl-CoAs, suggesting a dual role in glycerolipid synthesis and remodeling. AGPAT3 and AGPAT5 can produce PA for nuclear envelope-localized glycerolipid synthesis) [Homo sapiens]; physiological function (while isozymes AGPAT1 and 2 show strict acyl acceptor specificity for lysophosphatidic acid, other isoforms utilize lyso-PC, -PE and -phosphatidylserine (PS) as acyl acceptors. Isozymes AGPAT3, AGPAT4, and AGPAT5 have LPAAT activity with oleoyl-CoA as the acyl donor, but also have LPLAT activity with a preference for polyunsaturated acyl-CoAs, suggesting a dual role in glycerolipid synthesis and remodeling. Isozyme AGPAT4 has a possible role for incorporating docosahexaenoic acid into brain glycerophospholipids) [Homo sapiens]
Expression: up-regulated (AGPAT2 expression is increased during adipocyte differentiation and mutations cause congenital generalised lipodystrophy (CGL) type 1) [Homo sapiens]
Localisation: endoplasmic reticulum [Homo sapiens, Mus musculus]; lipid droplet [Homo sapiens]; mitochondrion [Homo sapiens]; isozyme AGPAT3 is predominantly in the endoplasmic reticulum but has been detected in the nuclear envelope. Lipid synthesis occurs on the inner nuclear membrane (INM) and nuclear lipid droplets [Homo sapiens]; isozyme AGPAT5 is predominantly in the endoplasmic reticulum but has been detected in the nuclear envelope and mitochondria. Lipid synthesis occurs on the inner nuclear membrane (INM) and nuclear lipid droplets [Homo sapiens]; seipin is colocalized with AGPAT2 and LIPIN-1 in the endoplasmic reticulum. A seipin-AGPAT2-LIPIN-1 complex may compartmentalize phosphatidic acid and diglyceride to enhance triglyceride synthesis [Homo sapiens]; nuclear envelope [Homo sapiens]
Source tissue: adipocyte [Homo sapiens, Mus musculus]; brain [Homo sapiens]; heart [Homo sapiens, Mus musculus]; kidney [Homo sapiens]; liver [Homo sapiens, Mus musculus]; lung [Homo sapiens]; analysis of tissue distribution of AGPAT2. AGPAT2 expression is increased during adipocyte differentiation and mutations cause congenital generalised lipodystrophy (CGL) type 1 [Homo sapiens, Mus musculus]; analysis of tissue distribution of AGPAT3 [Homo sapiens]; analysis of tissue distribution of AGPAT5 [Homo sapiens]; the mRNA for human AGPAT1 is ubiquitously expressed, analysis of tissue distribution of AGPAT1 [Homo sapiens]; the mRNA for murine AGPAT1 is ubiquitously expressed, analysis of tissue distribution of AGPAT1 [Mus musculus]; pancreas [Homo sapiens]; skeletal muscle [Homo sapiens]; small intestine [Homo sapiens]; testis [Homo sapiens]; white adipose tissue [Homo sapiens, Mus musculus]
Names used: 1-acyl-sn-glycerol-3-phosphate acyltransferase [Homo sapiens, Mus musculus]; AGPAT1 [Homo sapiens, Mus musculus]; AGPAT2 [Homo sapiens, Mus musculus]; AGPAT3 [Homo sapiens]; AGPAT4 [Homo sapiens]; AGPAT5 [Homo sapiens]; LPAAT [Homo sapiens, Mus musculus]; lysophosphatidic acid acyltransferase [Homo sapiens, Mus musculus]